Organism: Solanum lycopersicum (Tomato) (Lycopersicon esculentum)

Sub-pathway: 4-aminobenzoate from chorismate
Step 1 of 2: Aminodeoxychorismate synthase, chloroplastic, gene ADCS (Solyc04g049360), UniProt Q6TAS3, EC 2.6.1.85
  chorismate + L-glutamine = 4-amino-4-deoxychorismate + L-glutamate [RHEA:11672] PMID:14745019
  Location: Plastid, chloroplast
  Evidence for the pathway: experimental (PMID:14745019)

Pathway: tetrahydrofolate biosynthesis (cofactor biosynthesis) in Solanum lycopersicum (Tomato) (Lycopersicon esculentum).
